Relations of Homo sapiens RCCD1 in Comparative Toxicogenomics Database, through Pathway Commons

RCCD1 is affected by 5-aza-2'-deoxycytidine [PMID 23300844]; Aflatoxin B2 alpha [PMID 30157460]; Arsenic [PMID 25304211]; Enterolactone [PMID 19167446]; N(alpha)-methyl-L-tryptophan [PMID 31054353]; Resveratrol [PMID 19167446, 23557933]; acrylamide [PMID 32763439]; aflatoxin B1 [PMID 30157460]; aristolochic acid A [PMID 33212167]; benzo[a]pyrene [PMID 27901495, 30157460]; butanal [PMID 26079696]; calcitriol [PMID 21592394]; cisplatin [PMID 23300844, 27392435]; copper(II) sulfate [PMID 19549813]; coumestrol [PMID 19167446]; cyclosporin A [PMID 25562108]; doxorubicin [PMID 29803840]; leflunomide [PMID 28988120]; paracetamol [PMID 22230336, 33387578]; potassium chromate [PMID 22714537]; propanal [PMID 26079696]; sodium dodecyl sulfate [PMID 31734321]; testosterone [PMID 21592394]; trichostatin A [PMID 28542535]; urethane [PMID 28818685].
RCCD1 is affected by valproic acid [PMID 19101580, 25979313, 29154799].